hexabromocyclododecane (part 2 of 3)
Mus musculus, Comparative Toxicogenomics Database, MeSH C089796

- Wdhd1, Wdr18, Wdr55, Wdr77, Xpo4, Yars2, Yes1, Ypel3, Ywhah, Zcchc12, Zdhhc3, Zfp35, Zfp64, ZNF362, ZNF646 (PMID 29177809)
- Aaas, Ank3, Arf6, Atn1, B3gnt2, Bclaf1, Bglap, Bmp5, Ccne1, Ccnk, Cdc42ep4, Copg1, Cycs, Cyp2j6, Dhx38, Dnajc4, Eapp, Exosc8, Gja3, Gk, Glp2r, Gng11, Gprasp2, Grin2c, Gse1, Hbp1, Hsf1, Inpp5b, Itga7, Itm2b, Jmjd6, Krtap6-5, Letm2, Lhx8, Lrp4, Lztfl1, Map7d1, Mfn1, Mllt6, Mnat1, Mrpl39, Mrps31, Mt1, Mterf4, Mxi1, Naa10, Nefm, Net1, Or10g9b, Or5a3, Pcdh7, Pelp1, Plxna2, Ppie, Ppm1h, Proser2, Ptpmt1, Rabl2, Rbbp4, Rfc4, Rpusd1, Rwdd3, Sik3, Smu1, Snhg11, Socs2, Spryd7, Srrm2, Stag2, Stk39, Styx, Tcl1b5, Tefm, Tmem41a, Tmem41b, Tnfsf12, Twnk, Ushbp1, Wscd1, Xkr6, Zcchc8, Zfp157, Zfp263 (PMID 24680724)

Hexabromocyclododecane results in increased expression of protein:
- Adamts5, Cdkn2a, Col10a1, Gsdmd, Ifng, Il17a, Il1b, Il6, Mmp13, Mmp3, Nlrp3, Trp53, Zbp1 (PMID 37923287)
- Arpc2, Rala, Sirt2 (PMID 29935226)
- Ccl22, Cd86, Il4 (PMID 22972382)
- Chrne (PMID 35950316)

Hexabromocyclododecane results in decreased expression of protein:
- G6pdx, Hspa8, Ivd, Mapk14, Tubb2a (PMID 29935226)
- Ccnd1, Il10, Il4, Mki67 (PMID 37923287)
- Comt, Maob, Snca, Th (PMID 28214749)
- Bdnf, Chat, Dlg4 (PMID 35950316)
- Slc18a2, Slc6a3 (PMID 26073293)

Hexabromocyclododecane affects the expression of protein:
- Adk, Camk2d, Dnm1, Eef2, Hsph1, Septin6, Tuba4a (PMID 24680724)

Hexabromocyclododecane results in increased cleavage of protein:
- Casp1, Casp3, Casp7 (PMID 37923287)

Hexabromocyclododecane results in increased secretion of protein:
- Il1b, Il6, Tnf (PMID 37923287)

Hexabromocyclododecane analog results in decreased expression of mRNA:
- Acsl5, Ppara (PMID 27717803)

Hexabromocyclododecane results in increased activity of protein:
- Casp3 (PMID 29177809)
- Nr1i3 (PMID 19746742)

Hexabromocyclododecane results in increased phosphorylation of protein:
- Mlkl, Ripk3 (PMID 37923287)

Hexabromocyclododecane results in decreased activity of protein:
- Nr1i3 (PMID 19746742)

Interactions in context:
- [Flame Retardants results in increased abundance of hexabromocyclododecane] which results in increased expression of ABCC5 mRNA (PMID 38995820)
- [Flame Retardants results in increased abundance of hexabromocyclododecane] which results in decreased expression of ABCG2 mRNA (PMID 38995820)
- [Flame Retardants results in increased abundance of hexabromocyclododecane] which results in decreased expression of ACACA mRNA (PMID 38995820)
- [Flame Retardants results in increased abundance of hexabromocyclododecane] which results in decreased expression of ACKR3 mRNA (PMID 38995820)
- [Flame Retardants results in increased abundance of hexabromocyclododecane] which results in increased expression of ACOT13 mRNA (PMID 38995820)
- [Flame Retardants results in increased abundance of hexabromocyclododecane] which results in increased expression of ACOX1 mRNA (PMID 38995820)
- hexabromocyclododecane analog inhibits the reaction [Fatty Acids, Omega-3 analog results in increased expression of ACOX1 mRNA] (PMID 27717803)
- [hexabromocyclododecane co-treated with Dietary Fats] results in increased expression of ADGRE1 mRNA (PMID 24398136)
- [Flame Retardants results in increased abundance of hexabromocyclododecane] which results in increased expression of ADH5 mRNA (PMID 38995820)
- [Flame Retardants results in increased abundance of hexabromocyclododecane] which results in increased expression of ADI1 mRNA (PMID 38995820)
- [Flame Retardants results in increased abundance of hexabromocyclododecane] which results in increased expression of AHCYL2 mRNA (PMID 38995820)
- [Flame Retardants results in increased abundance of hexabromocyclododecane] which results in increased expression of AKIRIN2 mRNA (PMID 38995820)
- [Flame Retardants results in increased abundance of hexabromocyclododecane] which results in increased expression of ALS2 mRNA (PMID 38995820)
- [Flame Retardants results in increased abundance of hexabromocyclododecane] which results in decreased expression of ANGPTL4 mRNA (PMID 38995820)
- [Flame Retardants results in increased abundance of hexabromocyclododecane] which results in increased expression of ANKHD1 mRNA (PMID 38995820)
- [Flame Retardants results in increased abundance of hexabromocyclododecane] which results in increased expression of AP3S2 mRNA (PMID 38995820)
- [Flame Retardants results in increased abundance of hexabromocyclododecane] which results in decreased expression of APCDD1 mRNA (PMID 38995820)
- [Flame Retardants results in increased abundance of hexabromocyclododecane] which results in increased expression of ARFGEF2 mRNA (PMID 38995820)
- [Flame Retardants results in increased abundance of hexabromocyclododecane] which results in increased expression of ARHGAP12 mRNA (PMID 38995820)
- [Flame Retardants results in increased abundance of hexabromocyclododecane] which results in decreased expression of ARHGAP28 mRNA (PMID 38995820)
- [Flame Retardants results in increased abundance of hexabromocyclododecane] which results in increased expression of ARL2 mRNA (PMID 38995820)
- [Flame Retardants results in increased abundance of hexabromocyclododecane] which results in increased expression of ARL5B mRNA (PMID 38995820)
- [Flame Retardants results in increased abundance of hexabromocyclododecane] which results in increased expression of ARL8B mRNA (PMID 38995820)
- [Flame Retardants results in increased abundance of hexabromocyclododecane] which results in decreased expression of ARNT2 mRNA (PMID 38995820)
- [Flame Retardants results in increased abundance of hexabromocyclododecane] which results in decreased expression of ARNTL mRNA (PMID 38995820)
- [Flame Retardants results in increased abundance of hexabromocyclododecane] which results in increased expression of ASXL2 mRNA (PMID 38995820)
- [Flame Retardants results in increased abundance of hexabromocyclododecane] which results in increased expression of ATM mRNA (PMID 38995820)
- [Flame Retardants results in increased abundance of hexabromocyclododecane] which results in decreased expression of ATOH8 mRNA (PMID 38995820)
- [Flame Retardants results in increased abundance of hexabromocyclododecane] which results in increased expression of ATP6AP1 mRNA (PMID 38995820)
- [Flame Retardants results in increased abundance of hexabromocyclododecane] which results in increased expression of ATP6AP2 mRNA (PMID 38995820)
- [Flame Retardants results in increased abundance of hexabromocyclododecane] which results in increased expression of ATP6V0D1 mRNA (PMID 38995820)
- [Flame Retardants results in increased abundance of hexabromocyclododecane] which results in decreased expression of ATP6V0E mRNA (PMID 38995820)
- [Flame Retardants results in increased abundance of hexabromocyclododecane] which results in increased expression of ATP6V1A mRNA (PMID 38995820)
- [Flame Retardants results in increased abundance of hexabromocyclododecane] which results in increased expression of ATP6V1B2 mRNA (PMID 38995820)
- [Flame Retardants results in increased abundance of hexabromocyclododecane] which results in increased expression of ATP6V1C1 mRNA (PMID 38995820)
- [Flame Retardants results in increased abundance of hexabromocyclododecane] which results in increased expression of ATP6V1D mRNA (PMID 38995820)
- [Flame Retardants results in increased abundance of hexabromocyclododecane] which results in increased expression of ATP6V1E1 mRNA (PMID 38995820)
- [Flame Retardants results in increased abundance of hexabromocyclododecane] which results in increased expression of ATP6V1F mRNA (PMID 38995820)
- [Flame Retardants results in increased abundance of hexabromocyclododecane] which results in increased expression of AVL9 mRNA (PMID 38995820)
- [Flame Retardants results in increased abundance of hexabromocyclododecane] which results in decreased expression of BDNF mRNA (PMID 38995820)
- [Flame Retardants results in increased abundance of hexabromocyclododecane] which results in increased expression of BMP2K mRNA (PMID 38995820)
- [Flame Retardants results in increased abundance of hexabromocyclododecane] which results in increased expression of BRI3 mRNA (PMID 38995820)
- [Flame Retardants results in increased abundance of hexabromocyclododecane] which results in decreased expression of C1QTNF1 mRNA (PMID 38995820)
- [Flame Retardants results in increased abundance of hexabromocyclododecane] which results in decreased expression of CALU mRNA (PMID 38995820)
- [Flame Retardants results in increased abundance of hexabromocyclododecane] which results in increased expression of CAMK2D mRNA (PMID 38995820)
- hexabromocyclododecane results in increased expression of and results in increased cleavage of CASP1 protein (PMID 37923287)
- NLRP3 protein promotes the reaction [hexabromocyclododecane results in increased cleavage of CASP1 protein] (PMID 37923287)
- NLRP3 protein promotes the reaction [hexabromocyclododecane results in increased cleavage of CASP3 protein] (PMID 37923287)
- [Flame Retardants results in increased abundance of hexabromocyclododecane] which results in decreased expression of CAVIN1 mRNA (PMID 38995820)
- [Flame Retardants results in increased abundance of hexabromocyclododecane] which results in increased expression of CCDC181 mRNA (PMID 38995820)
- [Flame Retardants results in increased abundance of hexabromocyclododecane] which results in decreased expression of CCDC80 mRNA (PMID 38995820)
- [Flame Retardants results in increased abundance of hexabromocyclododecane] which results in increased expression of CCDC93 mRNA (PMID 38995820)
- [Flame Retardants results in increased abundance of hexabromocyclododecane] which results in decreased expression of CCDC9B mRNA (PMID 38995820)
- [hexabromocyclododecane co-treated with Dietary Fats] results in increased expression of CCL2 mRNA (PMID 24398136)
- [Flame Retardants results in increased abundance of hexabromocyclododecane] which results in decreased expression of CCL9 mRNA (PMID 38995820)
- [Flame Retardants results in increased abundance of hexabromocyclododecane] which results in decreased expression of CCN4 mRNA (PMID 38995820)
- [Flame Retardants results in increased abundance of hexabromocyclododecane] which results in decreased expression of CD248 mRNA (PMID 38995820)
- [hexabromocyclododecane co-treated with Dietary Fats] results in increased expression of CD36 mRNA (PMID 24398136)
- [Flame Retardants results in increased abundance of hexabromocyclododecane] which results in decreased expression of CDC42EP1 mRNA (PMID 38995820)
- [Flame Retardants results in increased abundance of hexabromocyclododecane] which results in decreased expression of CDC42EP2 mRNA (PMID 38995820)
- [Flame Retardants results in increased abundance of hexabromocyclododecane] which results in decreased expression of CDH26 mRNA (PMID 38995820)
- [Flame Retardants results in increased abundance of hexabromocyclododecane] which affects the expression of CDKN1A protein (PMID 38995820)
- [Flame Retardants results in increased abundance of hexabromocyclododecane] which results in increased expression of CDT1 mRNA (PMID 38995820)
- [Flame Retardants results in increased abundance of hexabromocyclododecane] which results in increased expression of CHMP2B mRNA (PMID 38995820)
- [hexabromocyclododecane co-treated with Dietary Fats] results in increased expression of CIDEC mRNA (PMID 24398136)
- [Flame Retardants results in increased abundance of hexabromocyclododecane] which results in decreased expression of CKAP4 mRNA (PMID 38995820)
- [Flame Retardants results in increased abundance of hexabromocyclododecane] which results in increased expression of CLBA1 mRNA (PMID 38995820)
- [Flame Retardants results in increased abundance of hexabromocyclododecane] which results in increased expression of CLCN7 mRNA (PMID 38995820)
- [Flame Retardants results in increased abundance of hexabromocyclododecane] which results in increased expression of CLN5 mRNA (PMID 38995820)
- [Flame Retardants results in increased abundance of hexabromocyclododecane] which results in increased expression of CLTA mRNA (PMID 38995820)
- [Flame Retardants results in increased abundance of hexabromocyclododecane] which results in decreased expression of CMTM3 mRNA (PMID 38995820)
- [Flame Retardants results in increased abundance of hexabromocyclododecane] which results in increased expression of CNDP2 mRNA (PMID 38995820)
- [Flame Retardants results in increased abundance of hexabromocyclododecane] which results in decreased expression of CNPY4 mRNA (PMID 38995820)
- [Flame Retardants results in increased abundance of hexabromocyclododecane] which results in decreased expression of COL1A1 mRNA (PMID 38995820)
- [Flame Retardants results in increased abundance of hexabromocyclododecane] which results in decreased expression of COL1A2 mRNA (PMID 38995820)
- [Flame Retardants results in increased abundance of hexabromocyclododecane] which results in decreased expression of COL3A1 mRNA (PMID 38995820)
- [Flame Retardants results in increased abundance of hexabromocyclododecane] which results in decreased expression of COL5A1 mRNA (PMID 38995820)
- [Flame Retardants results in increased abundance of hexabromocyclododecane] which results in decreased expression of COL5A2 mRNA (PMID 38995820)
- [Flame Retardants results in increased abundance of hexabromocyclododecane] which results in decreased expression of COL6A1 mRNA (PMID 38995820)
- [Flame Retardants results in increased abundance of hexabromocyclododecane] which results in decreased expression of COL6A2 mRNA (PMID 38995820)
- [Flame Retardants results in increased abundance of hexabromocyclododecane] which results in increased expression of CPEB1 mRNA (PMID 38995820)
- [Flame Retardants results in increased abundance of hexabromocyclododecane] which results in decreased expression of CSF1 mRNA (PMID 38995820)
- [Flame Retardants results in increased abundance of hexabromocyclododecane] which results in increased expression of CSTB mRNA (PMID 38995820)
- [Flame Retardants results in increased abundance of hexabromocyclododecane] which results in increased expression of CTNS mRNA (PMID 38995820)
- [Flame Retardants results in increased abundance of hexabromocyclododecane] which results in increased expression of CTSB mRNA (PMID 38995820)
- [Flame Retardants results in increased abundance of hexabromocyclododecane] which results in increased expression of CTSL mRNA (PMID 38995820)
- [Flame Retardants results in increased abundance of hexabromocyclododecane] which results in increased expression of CYP26B1 mRNA (PMID 38995820)
- [Flame Retardants results in increased abundance of hexabromocyclododecane] which results in decreased expression of DBN1 mRNA (PMID 38995820)
- [Flame Retardants results in increased abundance of hexabromocyclododecane] which results in increased expression of DDIT3 mRNA (PMID 38995820)
- [Flame Retardants results in increased abundance of hexabromocyclododecane] which results in increased expression of DENND4A mRNA (PMID 38995820)
- [Flame Retardants results in increased abundance of hexabromocyclododecane] which results in decreased expression of DNAJB4 mRNA (PMID 38995820)
- [Flame Retardants results in increased abundance of hexabromocyclododecane] which results in increased expression of DNAJB9 mRNA (PMID 38995820)
- [Flame Retardants results in increased abundance of hexabromocyclododecane] which results in increased expression of DOCK9 mRNA (PMID 38995820)
- [Flame Retardants results in increased abundance of hexabromocyclododecane] which results in increased expression of DUSP4 mRNA (PMID 38995820)
- [Flame Retardants results in increased abundance of hexabromocyclododecane] which results in decreased expression of DYSF mRNA (PMID 38995820)
- [Flame Retardants results in increased abundance of hexabromocyclododecane] which results in decreased expression of ECM1 mRNA (PMID 38995820)
- [Flame Retardants results in increased abundance of hexabromocyclododecane] which results in decreased expression of EFEMP1 mRNA (PMID 38995820)
- [Flame Retardants results in increased abundance of hexabromocyclododecane] which results in decreased expression of EGR3 mRNA (PMID 38995820)
- [Flame Retardants results in increased abundance of hexabromocyclododecane] which results in decreased expression of EHD2 mRNA (PMID 38995820)
- [Flame Retardants results in increased abundance of hexabromocyclododecane] which results in decreased expression of EHD4 mRNA (PMID 38995820)
- [Flame Retardants results in increased abundance of hexabromocyclododecane] which results in decreased expression of ELK3 mRNA (PMID 38995820)
- [Flame Retardants results in increased abundance of hexabromocyclododecane] which results in decreased expression of EMILIN1 mRNA (PMID 38995820)
- [Flame Retardants results in increased abundance of hexabromocyclododecane] which results in increased expression of EZR mRNA (PMID 38995820)
- [hexabromocyclododecane analog co-treated with Fatty Acids, Omega-3 analog] results in decreased expression of FABP1 mRNA (PMID 27717803)
- [hexabromocyclododecane co-treated with Dietary Fats] results in increased expression of FABP4 mRNA (PMID 24398136)
- [Flame Retardants results in increased abundance of hexabromocyclododecane] which results in decreased expression of FARP1 mRNA (PMID 38995820)
- [Flame Retardants results in increased abundance of hexabromocyclododecane] which results in decreased expression of FBN1 mRNA (PMID 38995820)
- [Flame Retardants results in increased abundance of hexabromocyclododecane] which results in decreased expression of FGF7 mRNA (PMID 38995820)
- [Flame Retardants results in increased abundance of hexabromocyclododecane] which results in increased expression of FGFR1 mRNA (PMID 38995820)
- [Flame Retardants results in increased abundance of hexabromocyclododecane] which results in increased expression of FIRRE mRNA (PMID 38995820)
- [Flame Retardants results in increased abundance of hexabromocyclododecane] which results in increased expression of FLCN mRNA (PMID 38995820)
- [Flame Retardants results in increased abundance of hexabromocyclododecane] which results in increased expression of FNIP1 mRNA (PMID 38995820)
- [Flame Retardants results in increased abundance of hexabromocyclododecane] which results in increased expression of FNIP2 mRNA (PMID 38995820)
- [Flame Retardants results in increased abundance of hexabromocyclododecane] which results in increased expression of FOCAD mRNA (PMID 38995820)
- [Flame Retardants results in increased abundance of hexabromocyclododecane] which results in decreased expression of FRMD6 mRNA (PMID 38995820)
- [Flame Retardants results in increased abundance of hexabromocyclododecane] which results in increased expression of FRRS1 mRNA (PMID 38995820)
- [Flame Retardants results in increased abundance of hexabromocyclododecane] which results in decreased expression of FSTL1 mRNA (PMID 38995820)
- [Flame Retardants results in increased abundance of hexabromocyclododecane] which results in increased expression of FTH1 mRNA (PMID 38995820)
- [Flame Retardants results in increased abundance of hexabromocyclododecane] which results in increased expression of FTL1 mRNA (PMID 38995820)
- [Flame Retardants results in increased abundance of hexabromocyclododecane] which results in increased expression of FZD5 mRNA (PMID 38995820)
- [Flame Retardants results in increased abundance of hexabromocyclododecane] which results in increased expression of GAA mRNA (PMID 38995820)
- [Flame Retardants results in increased abundance of hexabromocyclododecane] which results in increased expression of GABARAPL1 mRNA (PMID 38995820)
- [Flame Retardants results in increased abundance of hexabromocyclododecane] which results in increased expression of GALC mRNA (PMID 38995820)
- [Flame Retardants results in increased abundance of hexabromocyclododecane] which results in increased expression of GASK1B mRNA (PMID 38995820)
- [Flame Retardants results in increased abundance of hexabromocyclododecane] which results in increased expression of GBA mRNA (PMID 38995820)
- [Flame Retardants results in increased abundance of hexabromocyclododecane] which results in increased expression of GDNF mRNA (PMID 38995820)
- [Flame Retardants results in increased abundance of hexabromocyclododecane] which results in increased expression of GDPD1 mRNA (PMID 38995820)
- [Flame Retardants results in increased abundance of hexabromocyclododecane] which results in increased expression of GGA2 mRNA (PMID 38995820)
- [Flame Retardants results in increased abundance of hexabromocyclododecane] which results in increased expression of GLA mRNA (PMID 38995820)
- [Flame Retardants results in increased abundance of hexabromocyclododecane] which results in increased expression of GLMP mRNA (PMID 38995820)
- [Flame Retardants results in increased abundance of hexabromocyclododecane] which results in increased expression of GNPDA1 mRNA (PMID 38995820)
- [Flame Retardants results in increased abundance of hexabromocyclododecane] which results in increased expression of GNS mRNA (PMID 38995820)
- [Flame Retardants results in increased abundance of hexabromocyclododecane] which results in increased expression of GOLGA4 mRNA (PMID 38995820)
- [Fatty Acids, Omega-3 analog co-treated with hexabromocyclododecane analog] results in increased activity of GPT protein (PMID 27717803)
- [Flame Retardants results in increased abundance of hexabromocyclododecane] which results in decreased expression of GRAMD4 mRNA (PMID 38995820)
- [Flame Retardants results in increased abundance of hexabromocyclododecane] which results in increased expression of GRINA mRNA (PMID 38995820)
- [Flame Retardants results in increased abundance of hexabromocyclododecane] which results in increased expression of GRN mRNA (PMID 38995820)
- NLRP3 protein promotes the reaction [hexabromocyclododecane results in increased expression of GSDMD protein] (PMID 37923287)
- [Flame Retardants results in increased abundance of hexabromocyclododecane] which results in decreased expression of HDAC7 mRNA (PMID 38995820)
- [Flame Retardants results in increased abundance of hexabromocyclododecane] which results in increased expression of HELQ mRNA (PMID 38995820)
- [Flame Retardants results in increased abundance of hexabromocyclododecane] which results in increased expression of HEXA mRNA (PMID 38995820)
- [Flame Retardants results in increased abundance of hexabromocyclododecane] which results in increased expression of HMOX1 mRNA (PMID 38995820)
- [Flame Retardants results in increased abundance of hexabromocyclododecane] which results in increased expression of HS1BP3 mRNA (PMID 38995820)
- [Flame Retardants results in increased abundance of hexabromocyclododecane] which results in increased expression of HSDL1 mRNA (PMID 38995820)
- [Flame Retardants results in increased abundance of hexabromocyclododecane] which results in decreased expression of IFI202B mRNA (PMID 38995820)
- [Flame Retardants results in increased abundance of hexabromocyclododecane] which results in decreased expression of IFI204 mRNA (PMID 38995820)
- [Flame Retardants results in increased abundance of hexabromocyclododecane] which results in decreased expression of IGF1 mRNA (PMID 38995820)
- [Flame Retardants results in increased abundance of hexabromocyclododecane] which results in decreased expression of IGFBP4 mRNA (PMID 38995820)
- hexabromocyclododecane promotes the reaction [Dietary Fats results in increased expression of INS1 protein] (PMID 24398136)
- [Flame Retardants results in increased abundance of hexabromocyclododecane] which results in decreased expression of ISG15 mRNA (PMID 38995820)
- [Flame Retardants results in increased abundance of hexabromocyclododecane] which results in increased expression of ITGB2 mRNA (PMID 38995820)
- [Flame Retardants results in increased abundance of hexabromocyclododecane] which results in decreased expression of ITGB5 mRNA (PMID 38995820)
- [Flame Retardants results in increased abundance of hexabromocyclododecane] which results in increased expression of ITPK1 mRNA (PMID 38995820)
- [Flame Retardants results in increased abundance of hexabromocyclododecane] which results in decreased expression of JUNB mRNA (PMID 38995820)
- [Flame Retardants results in increased abundance of hexabromocyclododecane] which results in decreased expression of KCNA4 mRNA (PMID 38995820)
- [Flame Retardants results in increased abundance of hexabromocyclododecane] which results in decreased expression of KDELR2 mRNA (PMID 38995820)
- [Flame Retardants results in increased abundance of hexabromocyclododecane] which results in increased expression of KIF21A mRNA (PMID 38995820)
- [Flame Retardants results in increased abundance of hexabromocyclododecane] which results in increased expression of LAMP1 mRNA (PMID 38995820)
- [Flame Retardants results in increased abundance of hexabromocyclododecane] which results in decreased expression of LBH mRNA (PMID 38995820)
- [Flame Retardants results in increased abundance of hexabromocyclododecane] which results in decreased expression of LCLAT1 mRNA (PMID 38995820)
- [Flame Retardants results in increased abundance of hexabromocyclododecane] which results in decreased expression of LDLRAD4 mRNA (PMID 38995820)
- [Flame Retardants results in increased abundance of hexabromocyclododecane] which results in increased expression of LGALS3 mRNA (PMID 38995820)
- [Flame Retardants results in increased abundance of hexabromocyclododecane] which results in decreased expression of LOXL1 mRNA (PMID 38995820)
- [Flame Retardants results in increased abundance of hexabromocyclododecane] which results in increased expression of LPAR2 mRNA (PMID 38995820)
- [Flame Retardants results in increased abundance of hexabromocyclododecane] which results in decreased expression of LPCAT1 mRNA (PMID 38995820)
- [Flame Retardants results in increased abundance of hexabromocyclododecane] which results in decreased expression of LRIG1 mRNA (PMID 38995820)
- [Flame Retardants results in increased abundance of hexabromocyclododecane] which results in decreased expression of LRRCC1 mRNA (PMID 38995820)
- [Flame Retardants results in increased abundance of hexabromocyclododecane] which results in decreased expression of MAGED1 mRNA (PMID 38995820)
- [Flame Retardants results in increased abundance of hexabromocyclododecane] which results in decreased expression of MAN1A2 mRNA (PMID 38995820)
- [Flame Retardants results in increased abundance of hexabromocyclododecane] which results in increased expression of MAN2B1 mRNA (PMID 38995820)
- [Flame Retardants results in increased abundance of hexabromocyclododecane] which results in increased expression of MAOA mRNA (PMID 38995820)
- [Flame Retardants results in increased abundance of hexabromocyclododecane] which results in increased cleavage of MAP1LC3A protein (PMID 38995820)
- [Flame Retardants results in increased abundance of hexabromocyclododecane] which results in increased expression of MCOLN1 mRNA (PMID 38995820)
- [Flame Retardants results in increased abundance of hexabromocyclododecane] which results in decreased expression of MEDAG mRNA (PMID 38995820)
- [Flame Retardants results in increased abundance of hexabromocyclododecane] which results in decreased expression of MFAP5 mRNA (PMID 38995820)
